entinostat (part 10 of 13)
Homo sapiens, Comparative Toxicogenomics Database, MeSH C118739

- [NOG protein co-treated with entinostat co-treated with dorsomorphin co-treated with 4-(5-benzo(1,3)dioxol-5-yl-4-pyridin-2-yl-1H-imidazol-2-yl)benzamide] results in decreased expression of TAGLN3 mRNA (PMID 27188386)
- [NOG protein co-treated with entinostat co-treated with dorsomorphin co-treated with 4-(5-benzo(1,3)dioxol-5-yl-4-pyridin-2-yl-1H-imidazol-2-yl)benzamide] results in decreased expression of TAGLN mRNA (PMID 27188386)
- [NOG protein co-treated with entinostat co-treated with dorsomorphin co-treated with 4-(5-benzo(1,3)dioxol-5-yl-4-pyridin-2-yl-1H-imidazol-2-yl)benzamide] results in decreased expression of TBC1D30 mRNA (PMID 27188386)
- [NOG protein co-treated with entinostat co-treated with dorsomorphin co-treated with 4-(5-benzo(1,3)dioxol-5-yl-4-pyridin-2-yl-1H-imidazol-2-yl)benzamide] results in decreased expression of TBC1D9 mRNA (PMID 27188386)
- [NOG protein co-treated with entinostat co-treated with dorsomorphin co-treated with 4-(5-benzo(1,3)dioxol-5-yl-4-pyridin-2-yl-1H-imidazol-2-yl)benzamide] results in decreased expression of TCAF1 mRNA (PMID 27188386)
- [NOG protein co-treated with entinostat co-treated with dorsomorphin co-treated with 4-(5-benzo(1,3)dioxol-5-yl-4-pyridin-2-yl-1H-imidazol-2-yl)benzamide] results in decreased expression of TCAIM mRNA (PMID 27188386)
- [NOG protein co-treated with entinostat co-treated with dorsomorphin co-treated with 4-(5-benzo(1,3)dioxol-5-yl-4-pyridin-2-yl-1H-imidazol-2-yl)benzamide] results in decreased expression of TFDP2 mRNA (PMID 27188386)
- [NOG protein co-treated with entinostat co-treated with dorsomorphin co-treated with 4-(5-benzo(1,3)dioxol-5-yl-4-pyridin-2-yl-1H-imidazol-2-yl)benzamide] results in decreased expression of THAP2 mRNA (PMID 27188386)
- [NOG protein co-treated with entinostat co-treated with dorsomorphin co-treated with 4-(5-benzo(1,3)dioxol-5-yl-4-pyridin-2-yl-1H-imidazol-2-yl)benzamide] results in decreased expression of TLE4 mRNA (PMID 27188386)
- [NOG protein co-treated with entinostat co-treated with dorsomorphin co-treated with 4-(5-benzo(1,3)dioxol-5-yl-4-pyridin-2-yl-1H-imidazol-2-yl)benzamide] results in decreased expression of TMED4 mRNA (PMID 27188386)
- [NOG protein co-treated with entinostat co-treated with dorsomorphin co-treated with 4-(5-benzo(1,3)dioxol-5-yl-4-pyridin-2-yl-1H-imidazol-2-yl)benzamide] results in decreased expression of TMEM106C mRNA (PMID 27188386)
- [NOG protein co-treated with entinostat co-treated with dorsomorphin co-treated with 4-(5-benzo(1,3)dioxol-5-yl-4-pyridin-2-yl-1H-imidazol-2-yl)benzamide] results in decreased expression of TMEM161B-DT mRNA (PMID 27188386)
- [NOG protein co-treated with entinostat co-treated with dorsomorphin co-treated with 4-(5-benzo(1,3)dioxol-5-yl-4-pyridin-2-yl-1H-imidazol-2-yl)benzamide] results in decreased expression of TMEM169 mRNA (PMID 27188386)
- [NOG protein co-treated with entinostat co-treated with dorsomorphin co-treated with 4-(5-benzo(1,3)dioxol-5-yl-4-pyridin-2-yl-1H-imidazol-2-yl)benzamide] results in decreased expression of TMEM170B mRNA (PMID 27188386)
- [NOG protein co-treated with entinostat co-treated with dorsomorphin co-treated with 4-(5-benzo(1,3)dioxol-5-yl-4-pyridin-2-yl-1H-imidazol-2-yl)benzamide] results in decreased expression of TMEM178A mRNA (PMID 27188386)
- [NOG protein co-treated with entinostat co-treated with dorsomorphin co-treated with 4-(5-benzo(1,3)dioxol-5-yl-4-pyridin-2-yl-1H-imidazol-2-yl)benzamide] results in decreased expression of TMEM182 mRNA (PMID 27188386)
- [NOG protein co-treated with entinostat co-treated with dorsomorphin co-treated with 4-(5-benzo(1,3)dioxol-5-yl-4-pyridin-2-yl-1H-imidazol-2-yl)benzamide] results in decreased expression of TMEM231 mRNA (PMID 27188386)
- [NOG protein co-treated with entinostat co-treated with dorsomorphin co-treated with 4-(5-benzo(1,3)dioxol-5-yl-4-pyridin-2-yl-1H-imidazol-2-yl)benzamide] results in decreased expression of TMEM74 mRNA (PMID 27188386)
- [NOG protein co-treated with entinostat co-treated with dorsomorphin co-treated with 4-(5-benzo(1,3)dioxol-5-yl-4-pyridin-2-yl-1H-imidazol-2-yl)benzamide] results in decreased expression of TMEM88 mRNA (PMID 27188386)
- [NOG protein co-treated with entinostat co-treated with dorsomorphin co-treated with 4-(5-benzo(1,3)dioxol-5-yl-4-pyridin-2-yl-1H-imidazol-2-yl)benzamide] results in decreased expression of TMEM8B mRNA (PMID 27188386)
- [NOG protein co-treated with entinostat co-treated with dorsomorphin co-treated with 4-(5-benzo(1,3)dioxol-5-yl-4-pyridin-2-yl-1H-imidazol-2-yl)benzamide] results in decreased expression of TMSB15A mRNA (PMID 27188386)
- [NOG protein co-treated with entinostat co-treated with dorsomorphin co-treated with 4-(5-benzo(1,3)dioxol-5-yl-4-pyridin-2-yl-1H-imidazol-2-yl)benzamide] results in decreased expression of TMTC1 mRNA (PMID 27188386)
- [NOG protein co-treated with entinostat co-treated with dorsomorphin co-treated with 4-(5-benzo(1,3)dioxol-5-yl-4-pyridin-2-yl-1H-imidazol-2-yl)benzamide] results in decreased expression of TMTC2 mRNA (PMID 27188386)
- [NOG protein co-treated with entinostat co-treated with dorsomorphin co-treated with 4-(5-benzo(1,3)dioxol-5-yl-4-pyridin-2-yl-1H-imidazol-2-yl)benzamide] results in decreased expression of TMTC4 mRNA (PMID 27188386)
- [NOG protein co-treated with entinostat co-treated with dorsomorphin co-treated with 4-(5-benzo(1,3)dioxol-5-yl-4-pyridin-2-yl-1H-imidazol-2-yl)benzamide] results in decreased expression of TMX3 mRNA (PMID 27188386)
- [NOG protein co-treated with entinostat co-treated with dorsomorphin co-treated with 4-(5-benzo(1,3)dioxol-5-yl-4-pyridin-2-yl-1H-imidazol-2-yl)benzamide] results in decreased expression of TNC mRNA (PMID 27188386)
- [NOG protein co-treated with entinostat co-treated with dorsomorphin co-treated with 4-(5-benzo(1,3)dioxol-5-yl-4-pyridin-2-yl-1H-imidazol-2-yl)benzamide] results in decreased expression of TOX3 mRNA (PMID 27188386)
- [NOG protein co-treated with entinostat co-treated with dorsomorphin co-treated with 4-(5-benzo(1,3)dioxol-5-yl-4-pyridin-2-yl-1H-imidazol-2-yl)benzamide] results in decreased expression of TPBG mRNA (PMID 27188386)
- [NOG protein co-treated with entinostat co-treated with dorsomorphin co-treated with 4-(5-benzo(1,3)dioxol-5-yl-4-pyridin-2-yl-1H-imidazol-2-yl)benzamide] results in decreased expression of TPCN2 mRNA (PMID 27188386)
- [NOG protein co-treated with entinostat co-treated with dorsomorphin co-treated with 4-(5-benzo(1,3)dioxol-5-yl-4-pyridin-2-yl-1H-imidazol-2-yl)benzamide] results in decreased expression of TPM1 mRNA (PMID 27188386)
- [NOG protein co-treated with entinostat co-treated with dorsomorphin co-treated with 4-(5-benzo(1,3)dioxol-5-yl-4-pyridin-2-yl-1H-imidazol-2-yl)benzamide] results in decreased expression of TPM2 mRNA (PMID 27188386)
- [NOG protein co-treated with entinostat co-treated with dorsomorphin co-treated with 4-(5-benzo(1,3)dioxol-5-yl-4-pyridin-2-yl-1H-imidazol-2-yl)benzamide] results in decreased expression of TPT1-AS1 mRNA (PMID 27188386)
- [NOG protein co-treated with entinostat co-treated with dorsomorphin co-treated with 4-(5-benzo(1,3)dioxol-5-yl-4-pyridin-2-yl-1H-imidazol-2-yl)benzamide] results in decreased expression of TRIB2 mRNA (PMID 27188386)
- [NOG protein co-treated with entinostat co-treated with dorsomorphin co-treated with 4-(5-benzo(1,3)dioxol-5-yl-4-pyridin-2-yl-1H-imidazol-2-yl)benzamide] results in decreased expression of TRIM52-AS1 mRNA (PMID 27188386)
- [NOG protein co-treated with entinostat co-treated with dorsomorphin co-treated with 4-(5-benzo(1,3)dioxol-5-yl-4-pyridin-2-yl-1H-imidazol-2-yl)benzamide] results in decreased expression of TRPM3 mRNA (PMID 27188386)
- [NOG protein co-treated with entinostat co-treated with dorsomorphin co-treated with 4-(5-benzo(1,3)dioxol-5-yl-4-pyridin-2-yl-1H-imidazol-2-yl)benzamide] results in decreased expression of TSHZ2 mRNA (PMID 27188386)
- [NOG protein co-treated with entinostat co-treated with dorsomorphin co-treated with 4-(5-benzo(1,3)dioxol-5-yl-4-pyridin-2-yl-1H-imidazol-2-yl)benzamide] results in decreased expression of TSPOAP1-AS1 mRNA (PMID 27188386)
- [NOG protein co-treated with entinostat co-treated with dorsomorphin co-treated with 4-(5-benzo(1,3)dioxol-5-yl-4-pyridin-2-yl-1H-imidazol-2-yl)benzamide] results in decreased expression of TXNIP mRNA (PMID 27188386)
- [NOG protein co-treated with entinostat co-treated with dorsomorphin co-treated with 4-(5-benzo(1,3)dioxol-5-yl-4-pyridin-2-yl-1H-imidazol-2-yl)benzamide] results in decreased expression of UACA mRNA (PMID 27188386)
- [NOG protein co-treated with entinostat co-treated with dorsomorphin co-treated with 4-(5-benzo(1,3)dioxol-5-yl-4-pyridin-2-yl-1H-imidazol-2-yl)benzamide] results in decreased expression of UBE2J1 mRNA (PMID 27188386)
- [NOG protein co-treated with entinostat co-treated with dorsomorphin co-treated with 4-(5-benzo(1,3)dioxol-5-yl-4-pyridin-2-yl-1H-imidazol-2-yl)benzamide] results in decreased expression of USP47 mRNA (PMID 27188386)
- [NOG protein co-treated with entinostat co-treated with dorsomorphin co-treated with 4-(5-benzo(1,3)dioxol-5-yl-4-pyridin-2-yl-1H-imidazol-2-yl)benzamide] results in decreased expression of VAPA mRNA (PMID 27188386)
- [NOG protein co-treated with entinostat co-treated with dorsomorphin co-treated with 4-(5-benzo(1,3)dioxol-5-yl-4-pyridin-2-yl-1H-imidazol-2-yl)benzamide] results in decreased expression of VASH1 mRNA (PMID 27188386)
- [NOG protein co-treated with entinostat co-treated with dorsomorphin co-treated with 4-(5-benzo(1,3)dioxol-5-yl-4-pyridin-2-yl-1H-imidazol-2-yl)benzamide] results in decreased expression of VCAM1 mRNA (PMID 27188386)
- [NOG protein co-treated with entinostat co-treated with dorsomorphin co-treated with 4-(5-benzo(1,3)dioxol-5-yl-4-pyridin-2-yl-1H-imidazol-2-yl)benzamide] results in decreased expression of WDFY3-AS2 mRNA (PMID 27188386)
- [NOG protein co-treated with entinostat co-treated with dorsomorphin co-treated with 4-(5-benzo(1,3)dioxol-5-yl-4-pyridin-2-yl-1H-imidazol-2-yl)benzamide] results in decreased expression of WDR27 mRNA (PMID 27188386)
- [NOG protein co-treated with entinostat co-treated with dorsomorphin co-treated with 4-(5-benzo(1,3)dioxol-5-yl-4-pyridin-2-yl-1H-imidazol-2-yl)benzamide] results in decreased expression of WNT5B mRNA (PMID 27188386)
- [NOG protein co-treated with entinostat co-treated with dorsomorphin co-treated with 4-(5-benzo(1,3)dioxol-5-yl-4-pyridin-2-yl-1H-imidazol-2-yl)benzamide] results in decreased expression of YPEL1 mRNA (PMID 27188386)
- [NOG protein co-treated with entinostat co-treated with dorsomorphin co-treated with 4-(5-benzo(1,3)dioxol-5-yl-4-pyridin-2-yl-1H-imidazol-2-yl)benzamide] results in decreased expression of YPEL2 mRNA (PMID 27188386)
- [NOG protein co-treated with entinostat co-treated with dorsomorphin co-treated with 4-(5-benzo(1,3)dioxol-5-yl-4-pyridin-2-yl-1H-imidazol-2-yl)benzamide] results in decreased expression of ZBTB10 mRNA (PMID 27188386)
- [NOG protein co-treated with entinostat co-treated with dorsomorphin co-treated with 4-(5-benzo(1,3)dioxol-5-yl-4-pyridin-2-yl-1H-imidazol-2-yl)benzamide] results in decreased expression of ZBTB16 mRNA (PMID 27188386)
- [NOG protein co-treated with entinostat co-treated with dorsomorphin co-treated with 4-(5-benzo(1,3)dioxol-5-yl-4-pyridin-2-yl-1H-imidazol-2-yl)benzamide] results in decreased expression of ZBTB20 mRNA (PMID 27188386)
- [NOG protein co-treated with entinostat co-treated with dorsomorphin co-treated with 4-(5-benzo(1,3)dioxol-5-yl-4-pyridin-2-yl-1H-imidazol-2-yl)benzamide] results in decreased expression of ZBTB26 mRNA (PMID 27188386)
- [NOG protein co-treated with entinostat co-treated with dorsomorphin co-treated with 4-(5-benzo(1,3)dioxol-5-yl-4-pyridin-2-yl-1H-imidazol-2-yl)benzamide] results in decreased expression of ZC3H12B mRNA (PMID 27188386)
- [NOG protein co-treated with entinostat co-treated with dorsomorphin co-treated with 4-(5-benzo(1,3)dioxol-5-yl-4-pyridin-2-yl-1H-imidazol-2-yl)benzamide] results in decreased expression of ZC3H12C mRNA (PMID 27188386)
- [NOG protein co-treated with entinostat co-treated with dorsomorphin co-treated with 4-(5-benzo(1,3)dioxol-5-yl-4-pyridin-2-yl-1H-imidazol-2-yl)benzamide] results in decreased expression of ZC3H6 mRNA (PMID 27188386)
- [NOG protein co-treated with entinostat co-treated with dorsomorphin co-treated with 4-(5-benzo(1,3)dioxol-5-yl-4-pyridin-2-yl-1H-imidazol-2-yl)benzamide] results in decreased expression of ZCCHC18 mRNA (PMID 27188386)
- [NOG protein co-treated with entinostat co-treated with dorsomorphin co-treated with 4-(5-benzo(1,3)dioxol-5-yl-4-pyridin-2-yl-1H-imidazol-2-yl)benzamide] results in decreased expression of ZDHHC21 mRNA (PMID 27188386)
- [NOG protein co-treated with entinostat co-treated with dorsomorphin co-treated with 4-(5-benzo(1,3)dioxol-5-yl-4-pyridin-2-yl-1H-imidazol-2-yl)benzamide] results in decreased expression of ZEB1 mRNA (PMID 27188386)
- [NOG protein co-treated with entinostat co-treated with dorsomorphin co-treated with 4-(5-benzo(1,3)dioxol-5-yl-4-pyridin-2-yl-1H-imidazol-2-yl)benzamide] results in decreased expression of ZFHX3 mRNA (PMID 27188386)
- [NOG protein co-treated with entinostat co-treated with dorsomorphin co-treated with 4-(5-benzo(1,3)dioxol-5-yl-4-pyridin-2-yl-1H-imidazol-2-yl)benzamide] results in decreased expression of ZFP14 mRNA (PMID 27188386)
- [NOG protein co-treated with entinostat co-treated with dorsomorphin co-treated with 4-(5-benzo(1,3)dioxol-5-yl-4-pyridin-2-yl-1H-imidazol-2-yl)benzamide] results in decreased expression of ZFP2 mRNA (PMID 27188386)
- [NOG protein co-treated with entinostat co-treated with dorsomorphin co-treated with 4-(5-benzo(1,3)dioxol-5-yl-4-pyridin-2-yl-1H-imidazol-2-yl)benzamide] results in decreased expression of ZFYVE16 mRNA (PMID 27188386)
- [NOG protein co-treated with entinostat co-treated with dorsomorphin co-treated with 4-(5-benzo(1,3)dioxol-5-yl-4-pyridin-2-yl-1H-imidazol-2-yl)benzamide] results in decreased expression of ZHX1 mRNA (PMID 27188386)
- [NOG protein co-treated with entinostat co-treated with dorsomorphin co-treated with 4-(5-benzo(1,3)dioxol-5-yl-4-pyridin-2-yl-1H-imidazol-2-yl)benzamide] results in decreased expression of ZIC1 mRNA (PMID 27188386)
- [NOG protein co-treated with entinostat co-treated with dorsomorphin co-treated with 4-(5-benzo(1,3)dioxol-5-yl-4-pyridin-2-yl-1H-imidazol-2-yl)benzamide] results in decreased expression of ZNF148 mRNA (PMID 27188386)
- [NOG protein co-treated with entinostat co-treated with dorsomorphin co-treated with 4-(5-benzo(1,3)dioxol-5-yl-4-pyridin-2-yl-1H-imidazol-2-yl)benzamide] results in decreased expression of ZNF197 mRNA (PMID 27188386)
- [NOG protein co-treated with entinostat co-treated with dorsomorphin co-treated with 4-(5-benzo(1,3)dioxol-5-yl-4-pyridin-2-yl-1H-imidazol-2-yl)benzamide] results in decreased expression of ZNF226 mRNA (PMID 27188386)
- [NOG protein co-treated with entinostat co-treated with dorsomorphin co-treated with 4-(5-benzo(1,3)dioxol-5-yl-4-pyridin-2-yl-1H-imidazol-2-yl)benzamide] results in decreased expression of ZNF280A mRNA (PMID 27188386)
- [NOG protein co-treated with entinostat co-treated with dorsomorphin co-treated with 4-(5-benzo(1,3)dioxol-5-yl-4-pyridin-2-yl-1H-imidazol-2-yl)benzamide] results in decreased expression of ZNF286A mRNA (PMID 27188386)
- [NOG protein co-treated with entinostat co-treated with dorsomorphin co-treated with 4-(5-benzo(1,3)dioxol-5-yl-4-pyridin-2-yl-1H-imidazol-2-yl)benzamide] results in decreased expression of ZNF287 mRNA (PMID 27188386)
- [NOG protein co-treated with entinostat co-treated with dorsomorphin co-treated with 4-(5-benzo(1,3)dioxol-5-yl-4-pyridin-2-yl-1H-imidazol-2-yl)benzamide] results in decreased expression of ZNF37BP mRNA (PMID 27188386)
- [NOG protein co-treated with entinostat co-treated with dorsomorphin co-treated with 4-(5-benzo(1,3)dioxol-5-yl-4-pyridin-2-yl-1H-imidazol-2-yl)benzamide] results in decreased expression of ZNF385B mRNA (PMID 27188386)
- [NOG protein co-treated with entinostat co-treated with dorsomorphin co-treated with 4-(5-benzo(1,3)dioxol-5-yl-4-pyridin-2-yl-1H-imidazol-2-yl)benzamide] results in decreased expression of ZNF385D mRNA (PMID 27188386)
- [NOG protein co-treated with entinostat co-treated with dorsomorphin co-treated with 4-(5-benzo(1,3)dioxol-5-yl-4-pyridin-2-yl-1H-imidazol-2-yl)benzamide] results in decreased expression of ZNF436-AS1 mRNA (PMID 27188386)
- [NOG protein co-treated with entinostat co-treated with dorsomorphin co-treated with 4-(5-benzo(1,3)dioxol-5-yl-4-pyridin-2-yl-1H-imidazol-2-yl)benzamide] results in decreased expression of ZNF436 mRNA (PMID 27188386)
- [NOG protein co-treated with entinostat co-treated with dorsomorphin co-treated with 4-(5-benzo(1,3)dioxol-5-yl-4-pyridin-2-yl-1H-imidazol-2-yl)benzamide] results in decreased expression of ZNF467 mRNA (PMID 27188386)
- [NOG protein co-treated with entinostat co-treated with dorsomorphin co-treated with 4-(5-benzo(1,3)dioxol-5-yl-4-pyridin-2-yl-1H-imidazol-2-yl)benzamide] results in decreased expression of ZNF503-AS2 mRNA (PMID 27188386)
- [NOG protein co-treated with entinostat co-treated with dorsomorphin co-treated with 4-(5-benzo(1,3)dioxol-5-yl-4-pyridin-2-yl-1H-imidazol-2-yl)benzamide] results in decreased expression of ZNF503 mRNA (PMID 27188386)
- [NOG protein co-treated with entinostat co-treated with dorsomorphin co-treated with 4-(5-benzo(1,3)dioxol-5-yl-4-pyridin-2-yl-1H-imidazol-2-yl)benzamide] results in decreased expression of ZNF519 mRNA (PMID 27188386)
- [NOG protein co-treated with entinostat co-treated with dorsomorphin co-treated with 4-(5-benzo(1,3)dioxol-5-yl-4-pyridin-2-yl-1H-imidazol-2-yl)benzamide] results in decreased expression of ZNF521 mRNA (PMID 27188386)
- [NOG protein co-treated with entinostat co-treated with dorsomorphin co-treated with 4-(5-benzo(1,3)dioxol-5-yl-4-pyridin-2-yl-1H-imidazol-2-yl)benzamide] results in decreased expression of ZNF664 mRNA (PMID 27188386)
- [NOG protein co-treated with entinostat co-treated with dorsomorphin co-treated with 4-(5-benzo(1,3)dioxol-5-yl-4-pyridin-2-yl-1H-imidazol-2-yl)benzamide] results in decreased expression of ZNF704 mRNA (PMID 27188386)
- [NOG protein co-treated with entinostat co-treated with dorsomorphin co-treated with 4-(5-benzo(1,3)dioxol-5-yl-4-pyridin-2-yl-1H-imidazol-2-yl)benzamide] results in decreased expression of ZNF763 mRNA (PMID 27188386)
- [NOG protein co-treated with entinostat co-treated with dorsomorphin co-treated with 4-(5-benzo(1,3)dioxol-5-yl-4-pyridin-2-yl-1H-imidazol-2-yl)benzamide] results in decreased expression of ZNF84 mRNA (PMID 27188386)
- [NOG protein co-treated with entinostat co-treated with dorsomorphin co-treated with 4-(5-benzo(1,3)dioxol-5-yl-4-pyridin-2-yl-1H-imidazol-2-yl)benzamide] results in decreased expression of ZNF862 mRNA (PMID 27188386)
- [NOG protein co-treated with entinostat co-treated with dorsomorphin co-treated with 4-(5-benzo(1,3)dioxol-5-yl-4-pyridin-2-yl-1H-imidazol-2-yl)benzamide] results in decreased expression of ZNF93 mRNA (PMID 27188386)
- [NOG protein co-treated with entinostat co-treated with dorsomorphin co-treated with 4-(5-benzo(1,3)dioxol-5-yl-4-pyridin-2-yl-1H-imidazol-2-yl)benzamide] results in decreased expression of ZSCAN16-AS1 mRNA (PMID 27188386)
- [NOG protein co-treated with entinostat co-treated with dorsomorphin co-treated with 4-(5-benzo(1,3)dioxol-5-yl-4-pyridin-2-yl-1H-imidazol-2-yl)benzamide] results in decreased expression of ZSWIM5 mRNA (PMID 27188386)
- [NOG protein co-treated with entinostat co-treated with dorsomorphin co-treated with 4-(5-benzo(1,3)dioxol-5-yl-4-pyridin-2-yl-1H-imidazol-2-yl)benzamide] results in increased expression of NOP16 mRNA (PMID 27188386)
- [NOG protein co-treated with entinostat co-treated with dorsomorphin co-treated with 4-(5-benzo(1,3)dioxol-5-yl-4-pyridin-2-yl-1H-imidazol-2-yl)benzamide] results in increased expression of NOS1 mRNA (PMID 27188386)
- [NOG protein co-treated with entinostat co-treated with dorsomorphin co-treated with 4-(5-benzo(1,3)dioxol-5-yl-4-pyridin-2-yl-1H-imidazol-2-yl)benzamide] results in increased expression of NPFFR2 mRNA (PMID 27188386)
- [NOG protein co-treated with entinostat co-treated with dorsomorphin co-treated with 4-(5-benzo(1,3)dioxol-5-yl-4-pyridin-2-yl-1H-imidazol-2-yl)benzamide] results in increased expression of NPTX1 mRNA (PMID 27188386)
- [NOG protein co-treated with entinostat co-treated with dorsomorphin co-treated with 4-(5-benzo(1,3)dioxol-5-yl-4-pyridin-2-yl-1H-imidazol-2-yl)benzamide] results in increased expression of NPTX2 mRNA (PMID 27188386)
- [NOG protein co-treated with entinostat co-treated with dorsomorphin co-treated with 4-(5-benzo(1,3)dioxol-5-yl-4-pyridin-2-yl-1H-imidazol-2-yl)benzamide] results in increased expression of NQO1 mRNA (PMID 27188386)
- [NOG protein co-treated with entinostat co-treated with dorsomorphin co-treated with 4-(5-benzo(1,3)dioxol-5-yl-4-pyridin-2-yl-1H-imidazol-2-yl)benzamide] results in increased expression of NQO2 mRNA (PMID 27188386)
- [NOG protein co-treated with entinostat co-treated with dorsomorphin co-treated with 4-(5-benzo(1,3)dioxol-5-yl-4-pyridin-2-yl-1H-imidazol-2-yl)benzamide] results in increased expression of NR3C1 mRNA (PMID 27188386)
- [NOG protein co-treated with entinostat co-treated with dorsomorphin co-treated with 4-(5-benzo(1,3)dioxol-5-yl-4-pyridin-2-yl-1H-imidazol-2-yl)benzamide] results in increased expression of NRK mRNA (PMID 27188386)
- [NOG protein co-treated with entinostat co-treated with dorsomorphin co-treated with 4-(5-benzo(1,3)dioxol-5-yl-4-pyridin-2-yl-1H-imidazol-2-yl)benzamide] results in increased expression of NRP1 mRNA (PMID 27188386)
- [NOG protein co-treated with entinostat co-treated with dorsomorphin co-treated with 4-(5-benzo(1,3)dioxol-5-yl-4-pyridin-2-yl-1H-imidazol-2-yl)benzamide] results in increased expression of NRP2 mRNA (PMID 27188386)
- [NOG protein co-treated with entinostat co-treated with dorsomorphin co-treated with 4-(5-benzo(1,3)dioxol-5-yl-4-pyridin-2-yl-1H-imidazol-2-yl)benzamide] results in increased expression of NTF4 mRNA (PMID 27188386)
- [NOG protein co-treated with entinostat co-treated with dorsomorphin co-treated with 4-(5-benzo(1,3)dioxol-5-yl-4-pyridin-2-yl-1H-imidazol-2-yl)benzamide] results in increased expression of NWD2 mRNA (PMID 27188386)
- [NOG protein co-treated with entinostat co-treated with dorsomorphin co-treated with 4-(5-benzo(1,3)dioxol-5-yl-4-pyridin-2-yl-1H-imidazol-2-yl)benzamide] results in increased expression of OAT mRNA (PMID 27188386)
- [NOG protein co-treated with entinostat co-treated with dorsomorphin co-treated with 4-(5-benzo(1,3)dioxol-5-yl-4-pyridin-2-yl-1H-imidazol-2-yl)benzamide] results in increased expression of ODAD3 mRNA (PMID 27188386)
- [NOG protein co-treated with entinostat co-treated with dorsomorphin co-treated with 4-(5-benzo(1,3)dioxol-5-yl-4-pyridin-2-yl-1H-imidazol-2-yl)benzamide] results in increased expression of OGDHL mRNA (PMID 27188386)
- [NOG protein co-treated with entinostat co-treated with dorsomorphin co-treated with 4-(5-benzo(1,3)dioxol-5-yl-4-pyridin-2-yl-1H-imidazol-2-yl)benzamide] results in increased expression of OLFM1 mRNA (PMID 27188386)
- [NOG protein co-treated with entinostat co-treated with dorsomorphin co-treated with 4-(5-benzo(1,3)dioxol-5-yl-4-pyridin-2-yl-1H-imidazol-2-yl)benzamide] results in increased expression of OLFM3 mRNA (PMID 27188386)
- [NOG protein co-treated with entinostat co-treated with dorsomorphin co-treated with 4-(5-benzo(1,3)dioxol-5-yl-4-pyridin-2-yl-1H-imidazol-2-yl)benzamide] results in increased expression of OLFML2A mRNA (PMID 27188386)
- [NOG protein co-treated with entinostat co-treated with dorsomorphin co-treated with 4-(5-benzo(1,3)dioxol-5-yl-4-pyridin-2-yl-1H-imidazol-2-yl)benzamide] results in increased expression of OLFML3 mRNA (PMID 27188386)
- [NOG protein co-treated with entinostat co-treated with dorsomorphin co-treated with 4-(5-benzo(1,3)dioxol-5-yl-4-pyridin-2-yl-1H-imidazol-2-yl)benzamide] results in increased expression of OLIG3 mRNA (PMID 27188386)
- [NOG protein co-treated with entinostat co-treated with dorsomorphin co-treated with 4-(5-benzo(1,3)dioxol-5-yl-4-pyridin-2-yl-1H-imidazol-2-yl)benzamide] results in increased expression of OMA1 mRNA (PMID 27188386)
- [NOG protein co-treated with entinostat co-treated with dorsomorphin co-treated with 4-(5-benzo(1,3)dioxol-5-yl-4-pyridin-2-yl-1H-imidazol-2-yl)benzamide] results in increased expression of ONECUT2 mRNA (PMID 27188386)
- [NOG protein co-treated with entinostat co-treated with dorsomorphin co-treated with 4-(5-benzo(1,3)dioxol-5-yl-4-pyridin-2-yl-1H-imidazol-2-yl)benzamide] results in increased expression of OPCML mRNA (PMID 27188386)
- [NOG protein co-treated with entinostat co-treated with dorsomorphin co-treated with 4-(5-benzo(1,3)dioxol-5-yl-4-pyridin-2-yl-1H-imidazol-2-yl)benzamide] results in increased expression of OSBPL10 mRNA (PMID 27188386)
- [NOG protein co-treated with entinostat co-treated with dorsomorphin co-treated with 4-(5-benzo(1,3)dioxol-5-yl-4-pyridin-2-yl-1H-imidazol-2-yl)benzamide] results in increased expression of P2RX5 mRNA (PMID 27188386)
- [NOG protein co-treated with entinostat co-treated with dorsomorphin co-treated with 4-(5-benzo(1,3)dioxol-5-yl-4-pyridin-2-yl-1H-imidazol-2-yl)benzamide] results in increased expression of P3H2 mRNA (PMID 27188386)
- [NOG protein co-treated with entinostat co-treated with dorsomorphin co-treated with 4-(5-benzo(1,3)dioxol-5-yl-4-pyridin-2-yl-1H-imidazol-2-yl)benzamide] results in increased expression of P4HA2 mRNA (PMID 27188386)
- [NOG protein co-treated with entinostat co-treated with dorsomorphin co-treated with 4-(5-benzo(1,3)dioxol-5-yl-4-pyridin-2-yl-1H-imidazol-2-yl)benzamide] results in increased expression of PACSIN3 mRNA (PMID 27188386)
- [NOG protein co-treated with entinostat co-treated with dorsomorphin co-treated with 4-(5-benzo(1,3)dioxol-5-yl-4-pyridin-2-yl-1H-imidazol-2-yl)benzamide] results in increased expression of PAGE4 mRNA (PMID 27188386)
- [NOG protein co-treated with entinostat co-treated with dorsomorphin co-treated with 4-(5-benzo(1,3)dioxol-5-yl-4-pyridin-2-yl-1H-imidazol-2-yl)benzamide] results in increased expression of PAH mRNA (PMID 27188386)
- [NOG protein co-treated with entinostat co-treated with dorsomorphin co-treated with 4-(5-benzo(1,3)dioxol-5-yl-4-pyridin-2-yl-1H-imidazol-2-yl)benzamide] results in increased expression of PAK6 mRNA (PMID 27188386)
- [NOG protein co-treated with entinostat co-treated with dorsomorphin co-treated with 4-(5-benzo(1,3)dioxol-5-yl-4-pyridin-2-yl-1H-imidazol-2-yl)benzamide] results in increased expression of PALM3 mRNA (PMID 27188386)
- [NOG protein co-treated with entinostat co-treated with dorsomorphin co-treated with 4-(5-benzo(1,3)dioxol-5-yl-4-pyridin-2-yl-1H-imidazol-2-yl)benzamide] results in increased expression of PAPPA mRNA (PMID 27188386)
- [NOG protein co-treated with entinostat co-treated with dorsomorphin co-treated with 4-(5-benzo(1,3)dioxol-5-yl-4-pyridin-2-yl-1H-imidazol-2-yl)benzamide] results in increased expression of PAQR5 mRNA (PMID 27188386)
- [NOG protein co-treated with entinostat co-treated with dorsomorphin co-treated with 4-(5-benzo(1,3)dioxol-5-yl-4-pyridin-2-yl-1H-imidazol-2-yl)benzamide] results in increased expression of PARP12 mRNA (PMID 27188386)
- [NOG protein co-treated with entinostat co-treated with dorsomorphin co-treated with 4-(5-benzo(1,3)dioxol-5-yl-4-pyridin-2-yl-1H-imidazol-2-yl)benzamide] results in increased expression of PAX2 mRNA (PMID 27188386)
- [NOG protein co-treated with entinostat co-treated with dorsomorphin co-treated with 4-(5-benzo(1,3)dioxol-5-yl-4-pyridin-2-yl-1H-imidazol-2-yl)benzamide] results in increased expression of PAX3 mRNA (PMID 27188386)
- [NOG protein co-treated with entinostat co-treated with dorsomorphin co-treated with 4-(5-benzo(1,3)dioxol-5-yl-4-pyridin-2-yl-1H-imidazol-2-yl)benzamide] results in increased expression of PAX5 mRNA (PMID 27188386)
- [NOG protein co-treated with entinostat co-treated with dorsomorphin co-treated with 4-(5-benzo(1,3)dioxol-5-yl-4-pyridin-2-yl-1H-imidazol-2-yl)benzamide] results in increased expression of PCBD2 mRNA (PMID 27188386)
- [NOG protein co-treated with entinostat co-treated with dorsomorphin co-treated with 4-(5-benzo(1,3)dioxol-5-yl-4-pyridin-2-yl-1H-imidazol-2-yl)benzamide] results in increased expression of PCDH10 mRNA (PMID 27188386)
